Curated chemical-gene interactions, Comparative Toxicogenomics Database
Organism: Homo sapiens

Interactions in context:
- CYP2A6 protein results in increased metabolism of the compound (PMID 11504148)
- POLB protein affects the susceptibility to the compound (PMID 34121485)

Effects on cell and tissue processes:
- [POLB protein affects the susceptibility to the compound] which affects cellular metabolic process, in Bronchi, Epithelial Cells, Cells, Cultured (PMID 34121485)
- [POLB protein affects the susceptibility to the compound] which affects detection of oxidative stress, in Bronchi, Epithelial Cells, Cells, Cultured (PMID 34121485)
- [[POLB protein affects the susceptibility to the compound] which affects detection of oxidative stress] which affects glutathione peroxidase activity, in Bronchi, Epithelial Cells, Cells, Cultured (PMID 34121485)
- [[POLB protein affects the susceptibility to the compound] which affects detection of oxidative stress] which affects superoxide dismutase activity, in Bronchi, Epithelial Cells, Cells, Cultured (PMID 34121485)
- [POLB protein affects the susceptibility to the compound] which affects DNA catabolic process, endonucleolytic, in Bronchi, Epithelial Cells, Cells, Cultured (PMID 34121485)
- [POLB protein affects the susceptibility to the compound] which affects glutathione peroxidase activity, in Bronchi, Epithelial Cells, Cells, Cultured (PMID 34121485)
- [POLB protein affects the susceptibility to the compound] which affects superoxide dismutase activity, in Bronchi, Epithelial Cells, Cells, Cultured (PMID 34121485)

Compound: methyl tert-butyl ether (MeSH C043243)
